xrcc5 (ZFIN:ZDB-GENE-041008-108)
GO-CAM causal activity model. Organism: Danio rerio.

Annotated activities:
- xrcc5 acts causally upstream of or within negative regulation of apoptotic process [mutant phenotype: PMID 15914672]
- xrcc5 acts causally upstream of or within intrinsic apoptotic signaling pathway in response to DNA damage by p53 class mediator [genetic interaction: PMID 15914672]
- xrcc5 acts causally upstream of or within response to ionizing radiation [mutant phenotype: PMID 23092554]